Organism: Homo sapiens
Category: Drug Action

Description
Zalcitabine is a dideoxynucleoside used to treat HIV. When HIV infects a cell, the virus first binds and fuses with the cell, releasing its nucleocapsid containing its RNA and reverse transcriptase into the cytosol of the cell. The reverse transcriptase converts the viral RNA into viral DNA in the cytosol. The viral DNA goes to the nucleus through the nuclear pore complex where it undergoes the process of transcription. The new viral RNA formed from transcription is transported back to the cytosol through the nuclear pore complex and translation occurs to produce viral proteins. These viral proteins are assembled and new HIV viruses bud from the cell. Zalcitabine (dideoxycytidine) enters the cell and is converted into dideoxycytidine monophosphate by deoxycytidine kinase. UMP-CMP kinase then converts dideoxycytidine monophosphate into dideoxycytidine diphosphate. Dideoxycytidine diphosphate is metabolized to dideoxycytidine triphosphate via nucleoside diphosphate kinase. Dideoxycytidine triphosphate is an analog of deoxycytidine-5'-triphosphate (dCTP). Dideoxycytidine triphosphate inhibits the activity of HIV-1 reverse transcriptase by competing with its substrate, dCTP and by incorporation into viral DNA. Dideoxycytidine triphosphate lacks the 3'-OH group which is needed to form the 5′ to 3′ phosphodiester linkage essential for DNA chain elongation, therefore, once dideoxycytidine triphosphate gets incorporated into DNA, this causes DNA chain termination, preventing the growth of viral DNA. Less viral proteins are therefore produced, and there is a reduction in new viruses being formed.

Proteins
Solute carrier family 22 member 6 (SLC22A6, Q4U2R8); Deoxycytidine kinase (DCK, P27707); UMP-CMP kinase (CMPK1, P30085); Nucleoside diphosphate kinase A (NME1, P15531); Nuclear pore complex protein Nup98-Nup96 (NUP98, P52948)

Compounds and other labels in the diagram
diphosphate; Magnesium; Protein; Reverse Transcriptase; Triphosphate; Zalcitabine

References
PMID 15644426, PMID 17502342, PMID 15914676, PMID 1996353, PMID 14702039

Pathway: Zalcitabine Action Pathway (New) (SMP0124943, PW126448)